# NrfR regulon

Organism: Bacteroides fragilis NCTC 9343
Source: RegPrecise 3
Regulator type: Transcription factor
Regulation mode: activator
Size: 6 genes in 1 operons
Method: comparative genomics reconstruction; positions are relative to the first gene's start codon

Regulated operons:
Operon nrfH-nrfA-nrfI-nrfE-nrfP-nrfR
  Site: AATGTAATCTGGATTACATC at -73 (score 6.1)
  nrfH (BF0360): Cytochrome c nitrite reductase, small subunit NrfH
  nrfA (BF0361): Cytochrome c552 precursor (EC 1.7.2.2)
  nrfI (BF0362): Cytochrome c biogenesis protein
  nrfE (BF0363): Cytochrome c biogenesis protein
  nrfP (BF0364): Predicted porin, associated with nitrate respiration
  nrfR (BF0365): Predicted transcriptional regulator of nitrite reductase, Crp family

Biological process: Nitrate and nitrite respiration
Effector: Nitrite
Regulator family: CRP
Regulator locus tag: BF0365
Regulog: NrfR - Bacteroidaceae
